MIBiG BGC0001089: bacillaene

Organism: Bacillus velezensis FZB42 (NCBI taxon 326423)
Biosynthetic class: NRPS, Type I (thioesterases AJ634060.2 (Type I); release by hydrolysis (Thioesterase located in PksR (PKS protein)) [doi:10.1128/jb.00052-06]); PKS, Type I
Locus: AJ634060.2. Evidence linking the locus to the compound: Knock-out studies
Annotation: completeness complete, quality questionable.

Compounds
- bacillaene: C34H50N2O6, 582.3669 Da; SMILES CC(C)CC(C(=O)NCCC/C=C\C=C\C(=C\C=C/C=C(/C)\C(CC(=O)N/C(=C\C=C\C=C\C(C)C(=O)O)/C)O)\C)O; bioactivity: antibacterial at 37.0 µg/mL, inhibitor at 0.75 µg/mL; structure evidence: NMR [doi:10.1073/pnas.0610503104]; database ids pubchem:44227768, pubchem:25144999, npatlas:NPA024792

Genes, in cluster order
- baeB (CAG23949.2; 230 aa, + strand): hydroxyacylglutathione hydrolase. predicted role: biosynthetic, additional; EC 3.1.2.6
- baeC (CAG23950.2; 293 aa, + strand): malonyl-CoA-[acyl-carrier-protein] transacylase [AT]. role: scaffold biosynthesis; domain order PKS_AT; EC 2.3.1.39
- baeD (CAG23951.1; 379 aa, + strand): malonyl-CoA-[acyl-carrier-protein] transacylase [AT]. role: scaffold biosynthesis; domain order PKS_AT; EC 2.3.1.39
- baeE (CAG23952.1; 746 aa, + strand): malonyl-CoA-[acyl-carrier protein] transacylase [AT]/oxidoreductase [OR]. role: scaffold biosynthesis; domain order PKS_AT; EC 2.3.1.39
- acpK (CAG23953.1; 82 aa, + strand): acyl carrier protein. role: scaffold biosynthesis; domain order PP-binding
- baeG (CAG23954.2; 425 aa, + strand): 3-hydroxy-3-methylglutaryl CoA synthase. predicted role: biosynthetic; domains Chal_sti_synt_N
- baeH (CAG23955.1; 260 aa, + strand): polyketide biosynthesis enoyl-CoA hydratase. predicted role: biosynthetic, additional; domain order ECH; EC 4.2.1.17
- baeI (CAG23956.1; 249 aa, + strand): polyketide biosynthesis enoyl-CoA hydratase. predicted role: biosynthetic, additional; domain order ECH; EC 4.2.1.17
- baeJ (CAG23957.2; 4982 aa, + strand): hybrid NRPS/PKS protein. role: scaffold biosynthesis (shown by knock-out); domain order CAL_domain - PP-binding - Condensation_LCL - AMP-binding - PCP - PKS_KS(Trans-AT-KS) - Trans-AT_docking - PKS_DH2 - PKS_KR - PP-binding - PP-binding - PKS_KS(Trans-AT-KS) - Trans-AT_docking - PKS_KR - PP-binding - PKS_KS(Trans-AT-KS)
- baeL (CAG23958.2; 4475 aa, + strand): polyketide synthase of type I. role: scaffold biosynthesis; domain order PKS_DH2 - ACP - PKS_KS(Trans-AT-KS) - Trans-AT_docking - PKS_DH2 - PKS_KR - PKS_PP - PKS_KS(Trans-AT-KS) - Trans-AT_docking - ACP_beta - ACP_beta - PKS_KS(Trans-AT-KS) - Trans-AT_docking - PKS_KR - PP-binding - PKS_KS(Trans-AT-KS)
- baeM (CAG23959.2; 3511 aa, + strand): polyketide synthase of type I. role: scaffold biosynthesis; domain order PKS_DH2 - PP-binding - PKS_KS(Trans-AT-KS) - Trans-AT_docking - PKS_DH2 - PKS_KR - cMT - PKS_PP - PKS_KS(Trans-AT-KS) - Trans-AT_docking - PKS_KR - PP-binding
- baeN (CAG23960.2; 5433 aa, + strand): hybrid NRPS/PKS protein. role: scaffold biosynthesis; domain order Condensation_LCL - AMP-binding - PCP - PKS_KS(Trans-AT-KS) - Trans-AT_docking - PKS_DH2 - PKS_KR - ACP - PKS_KS(Trans-AT-KS) - Trans-AT_docking - PKS_DH2 - PKS_KR - PKS_PP - PKS_KS(Trans-AT-KS) - Trans-AT_docking - PKS_DH2 - PKS_KR
- baeR (CAG23961.2; 2482 aa, + strand): polyketide synthase of type I. role: scaffold biosynthesis; domain order cMT - ACP - PKS_KS(Trans-AT-KS) - PKS_DH2 - PKS_PP - PKS_KS(Trans-AT-KS) - Trans-AT_docking - PP-binding - Thioesterase
- baeS (CAG23962.1; 415 aa, - strand): cytochrome P450 'oxidase'. predicted role: biosynthetic, additional; domains p450

References: PMID 16707694, PMID 17704766, PMID 17886826, PMID 20087918, doi:10.1128/jb.00052-06, doi:10.1073/pnas.0610503104, doi:10.7164/antibiotics.48.997